SEED subsystem: Heme and Siroheme Biosynthesis with hypotheticals

Tetrapyrroles and their derivatives play an essential role in all living organisms. They are involved in many metabolic processes, such as energy transfer, catalysis, and signal transduction. In eukaryotes, the synthesis of tetrapyrroles is restricted to heme, siroheme, chlorophyll and bilins. Prokaryotes additionally form most complicated tetrapyrroles, such as corrinoids, heme d1 and coenzyme F430. An abundant and ubiquitous representative of this group of compounds is heme, a cyclic tetrapyrrole that contains a centrally chelated Fe.